A biochemical reaction

Equation
Littorine + [Reduced NADPH---hemoprotein reductase] + Oxygen <=> Hyoscyamine aldehyde + [Oxidized NADPH---hemoprotein reductase] + 2 H2O

Compounds
* H2O (C00001, H2O)
* Oxygen (C00007, O2)
* [Reduced NADPH---hemoprotein reductase] (C03024)
* [Oxidized NADPH---hemoprotein reductase] (C03161)
* Littorine (C10860, C17H23NO3)
* Hyoscyamine aldehyde (C22466, C17H21NO3)

Pathways
* Tropane, piperidine and pyridine alkaloid biosynthesis (map00960)
* Metabolic pathways (map01100)
* Biosynthesis of secondary metabolites (map01110)

The reaction described above: littorine,[reduced NADPH---hemoprotein reductase]:oxygen oxidoreductase (hyoscyamine aldehyde forming)
KEGG reaction R12954

Enzymes
* littorine mutase (EC 1.14.14.195)

Orthologs
* littorine mutase (CYP80F1, K25584)

Comment
* littorine mutase
* two-step reaction (see R13503+R13504)
